Proposed diagram for miRs-449 regulation in doxorubicin sensitivity and resistance cells
The miRNA-449 family mediates doxorubicin resistance in triple-negative breast cancer by regulating cell cycle factors. Eduardo Tormo, et al. Sci Rep. 2019;9:5316. PMC6441107, Figure 7

Proposed diagram for miRs-449 regulation in doxorubicin sensitivity and resistance cells. A proposed model for doxorubicin sensitivity/resistance cells by E2F1-miRs-449 circuit coupling the positive and negative feedback loops in cell cycle progression and growth control is shown. In this model, DNA damage produced by doxorubicin, leads into E2F1 directly activation of miR-449 family, which in turn targets and inhibits the expression of factors that belong to the E2F-pRb pathway, including CDK4/6, CCNE2, CDC25A, and E2F1/3. These changes further cause reduced levels of E2F proteins and an increase in hypophosphorylated pRb protein level, which will further reduce E2F activities and thus affect cell cycle progression and growth control. Arrowheads symbolize activation and bars inhibition.

Automatic matches of the figure's words to Homo sapiens gene names (unchecked): CDK6, CDK4, E2F1, RB1, CDC25A, CDK2, CCNE2
